Relations of Homo sapiens RPRML in Comparative Toxicogenomics Database, through Pathway Commons
Gene-to-gene relations here were derived automatically, often by joining two papers through a shared chemical. They need not mean that one gene acts on the other.

RPRML has its expression controlled by NOG [PMID 27188386].
RPRML is affected by aristolochic acid A [PMID 33212167]; benzo[a]pyrene [PMID 27901495]; butanal [PMID 26079696]; cytarabine [PMID 21198554]; decabromodiphenyl ether [PMID 24834073]; dorsomorphin [PMID 27188386]; entinostat [PMID 26272509, 27188386]; fonofos [PMID 22847954]; iron dichloride [PMID 35984750]; nickel atom [PMID 24768652, 25583101]; panobinostat [PMID 26272509, 27188386]; paracetamol [PMID 22230336]; parathion [PMID 22847954]; pentanal [PMID 26079696]; silicon dioxide [PMID 25895662]; terbufos [PMID 22847954]; thapsigargin [PMID 29453283]; trichostatin A [PMID 24935251]; valproic acid [PMID 23179753, 24383497, 24935251, 25979313, 26272509, 27188386 and 2 more].